L-threonine biosynthesis in Mycobacterium leprae (strain TN)

Class: Amino-acid biosynthesis

Sub-pathway: L-threonine from L-aspartate
Step 3 of 5: Homoserine dehydrogenase, gene hom (ML1129), UniProt P46806, EC 1.1.1.3
  L-aspartate 4-semialdehyde + NADPH + H(+) => L-homoserine + NADP(+) [RHEA:15761]
  L-aspartate 4-semialdehyde + NADH + H(+) => L-homoserine + NAD(+) [RHEA:15757]
  Cofactors: a metal cation
  Function: Catalyzes the conversion of L-aspartate-beta-semialdehyde (L-Asa) to L-homoserine (L-Hse), the third step in the biosynthesis of threonine and methionine from aspartate.
  Evidence for the pathway: by similarity
Step 4 of 5: Homoserine kinase, gene thrB (ML1131), UniProt P45836, EC 2.7.1.39
  L-homoserine + ATP = O-phospho-L-homoserine + ADP + H(+) [RHEA:13985]
  Location: Cytoplasm
  Evidence for the pathway: by sequence model
Step 5 of 5: Threonine synthase, gene thrC (ML1130), UniProt P45837, EC 4.2.3.1
  O-phospho-L-homoserine + H2O = L-threonine + phosphate [RHEA:10840]
  Cofactors: pyridoxal 5'-phosphate
